# Non-canonical inflammasome signaling pathway
KEGG network element N00934, Homo sapiens
Type: Reference

[Definition]
LPS -> CASP4/5 -> (NLRP3+PYCARD+CASP1) -> (IL1B,IL18)

[Steps]
1) LPS (Lipopolysaccharide) activates CASP4/5 (CASP4, CASP5).
2) CASP4/5 activates (NLRP3+PYCARD+CASP1).
3) (NLRP3+PYCARD+CASP1) activates (IL1B,IL18).

[Metabolites]
- Lipopolysaccharide (C00338)

[Genes]
- CASP4; caspase 4 (GeneID 837)
- CASP5; caspase 5 (GeneID 838)
- NLRP3; NLR family pyrin domain containing 3 (GeneID 114548)
- PYCARD; PYD and CARD domain containing (GeneID 29108)
- CASP1; caspase 1 (GeneID 834)
- IL1B; interleukin 1 beta (GeneID 3553)
- IL18; interleukin 18 (GeneID 3606)

[Network maps]
- NLR signaling (nt06521)
- Pathogenic Escherichia coli (nt06180)

[Pathways]
- NOD-like receptor signaling pathway (hsa04621)

[References]
- Yi YS. Regulatory Roles of the Caspase-11 Non-Canonical Inflammasome in Inflammatory Diseases. Immune Netw 18:e41 (2018) doi:10.4110/in.2018.18.e41
- Shi J et al. Inflammatory caspases are innate immune receptors for intracellular LPS. Nature 514:187-92 (2014) doi:10.1038/nature13683
